Reaction: octadecanoate + acyl carrier protein = Octadecanoyl-ACP (n-C18:0ACP) + H2O
Not balanced or not checked.

The same reaction in each source database:
- BiGG: Acyl carrier protein + H+ + Octadecanoate (n-C18:0) = H2O H2O + Octadecanoyl-ACP (n-C18:0ACP)

Names: Fatty acyl ACP hydrolase; Fatty-acyl-ACP hydrolase (n-C18:0); oleoyl-[acyl-carrier-protein] hydrolase
EC numbers: 3.1.2.14 (oleoyl-[acyl-carrier-protein] hydrolase)
Source identifiers: BiGG FA180ACPH, BiGG FA180ACPHi
MetaNetX MNXR99106
